MNXR187683: pentalenolactone synthase

Reaction: pentalenolactone F + 2 H(+) + 2 Reduced-ferredoxins + O2 = 2 Oxidized-ferredoxins + pentalenolactone + 2 H2O
Mass and charge balanced.
Compounds:
- pentalenolactone F (MNXM12600; chebi:70789), C15H17O5, charge -1, SMILES CC1(C)C[C@H]2C=C(C(=O)[O-])[C@@H]3COC(=O)[C@]4(CO4)[C@]23C1
- H(+) (MNXM1; mnx:PROTON), H, charge 1, SMILES [H+]
- Reduced-ferredoxins (MNXM681091; seedM:cpd28082), Fe2S2*8, charge 5, SMILES [*][*][Fe+2]1([*][*])S[Fe+3]([*][*])([*][*])S1
- O2 (MNXM735438; chebi:15379), O2, charge 0, SMILES O=O
- Oxidized-ferredoxins (MNXM588581; seedM:cpd27757), Fe2S2*8, charge 6, SMILES [*][*][Fe+3]1([*][*])S[Fe+3]([*][*])([*][*])S1
- pentalenolactone (MNXM732312; chebi:70790), C15H15O5, charge -1, SMILES CC1=C[C@@]23[C@H](C=C(C(=O)[O-])[C@@H]2COC(=O)[C@]32CO2)[C@@H]1C
- H2O (WATER; mnx:WATER), H2O, charge 0, SMILES [H]O[H]
EC numbers: 1.14.19.8 (pentalenolactone synthase)

The same reaction in each source database:
- ModelSEED rxn47874: O2 + 2 H+ + pentalenolactone F + 2 Reduced-ferredoxins = 2 H2O + PA 132 + 2 Oxidized-ferredoxins
